Type: synthetic organic

Targets:
1. inhibitor of nuclear factor kappa B kinase subunit epsilon [IKBKE] (inhibitor, inhibition, selective; pIC50 8.5; human; PMID 24150799)
2. TANK binding kinase 1 [TBK1] (inhibitor, inhibition, selective; pIC50 8.0; human; PMID 24150799)

Ligand: SR8185